Organisms with evidence: Acidithiobacillus ferrooxidans
Source: MetaCyc

Reactions in order:
1. S0 + glutathione => S-sulfanylglutathione (EC 1.13.11.18; spontaneous)
2. S-sulfanylglutathione + 4 Fe3+ + 3 H2O => 6 H+ + sulfite + glutathione + 4 Fe2+
   enzyme: sulfur:ferric ion oxidoreductase, gene not recorded (protein sulfur:ferric ion oxidoreductase subunit); inhibited by Cu2+ (competitive), Pb2+, Zn2+, Co2+, Ni2+
3. sulfite + 2 Fe3+ + H2O <=> 2 H+ + sulfate + 2 Fe2+
   enzyme: sulfite:ferric ion oxidoreductase, gene not recorded (protein sulfite:ferric ion oxidoreductase α subunit + sulfite:ferric ion oxidoreductase β subunit); inhibited by 2,2'-dipyridyl, tiron, Fe2+

The pathway described above is: sulfur oxidation II (Fe+3-dependent)

Identifier: FESULFOX-PWY
Pathway class: Chemoautotrophic Energy Metabolism; Sulfur Oxidation
Part of: superpathway of sulfide oxidation (Acidithiobacillus ferrooxidans)
Expected taxonomic range: Bacteria
References: PMID 10406099, 15029700, 8824625, 12855721, 4968764, 3667519, 3345075, 5968172, 5142118

Summary:
Acidithiobacilli are prominent bacteria that catalyse the oxidation of inorganic sulfur compounds under acidic conditions (pH 1 to 3) and ambient temperatures. Acidithiobacillus ferrooxidans is an important member of this family, which obtains energy via the oxidation of iron as well as sulfur, and is often found in pyrite deposits. Acidithiobacillus ferrooxidans is an important industrial microorganism, involved in bioleaching of copper ores and the biooxidation of gold-containing ores [Rawlings01]. The organism can oxidize sulfur compounds under both aerobic and anaerobic conditions, using either molecular oxygen or Fe3+ ions as electron acceptors, respectively [Corbett87].

Extracellular elemental sulfur most likely enters the periplasmic space by binding to thiol groups of special outer-membrane proteins and being transported as persulfide sulfur [PMID 12855721]. The thiol-bearing membrane proteins have not been identified conclusively, but candidates include a sulfide-binding protein isolated from Acidithiobacillus ferrooxidans [Sugio91] as well as several outer-membrane proteins which have been associated with sulfur oxidation in this organism [PMID 10406099, 8824625].

In all cases of elemental sulfur oxidation, an activation reaction is assumed to take place prior to oxidation, because elemental sulfur, which consists of stable polysulfane rings (such as S6, S7 or S8) forms orthorhombic crystals that are not soluble in water [Steudel00]. Many studies of sulfur oxidation by acidophilic bacteria showed that the first step of the pathway depends on low-molecular-mass thiols, such as glutathione (GSH), for activity [PMID 5968172, 4968764]. Similar GSH-dependent activity has also been detected in Sulfobacillus thermosulfidooxidans [PMID 15029700].

In an earlier work Sugio et al reported the purification of a sulfur:ferric ion oxidoreductase from Acidithiobacillus ferrooxidans. The presence of glutathione in the reaction buffer was absolutely essential [PMID 3667519]. The authors later reported that elemental sulfur was reduced by glutathione to hydrogen sulfide, and that hydrogen sulfide was the actual substrate for the enzyme. Based on these finding, the authors suggested that glutathione is one of the substrates of the enzyme [Sugio89]. Other works also reported that sulfur was enzymatically converted to hydrogen sulfide prior to further oxidation [Bacon89]. However, in a later study by Rohwerder and Sand [PMID 12855721] it was shown that cell-free systems from several members of the Acidithiobacillus and Acidiphilium spp., including Acidithiobacillus ferrooxidans, oxidized elemental sulfur only via S-sulfanylglutathione (GSSH), a non-enzymic reaction product from glutathione (GSH) and elemental sulfur. Thus, while GSH (and possibly other cellular thiols) plays a crucial role in elemental sulfur activation, it is not consumed during the enzymic sulfane sulfur oxidation. The enzyme that oxidizes the sulfur, the periplasmic glutathione-dependent sulfur dioxygenase, cannot accept sulfur or sulfide, but is specific for the sulfane sulfur of monoorganylpolysulfanes (RSnH, where n>1), and predominantly persulfides (where n=2), which is oxidized to sulfite in the presence of molecular oxygen and water. Organic persulfides such as S-sulfanylglutathione could not be replaced by other sulfane-sulfur-containing compounds (thiosulfate, polythionates, bisorganylpolysulfanes or monoarylthiosulfonates) as sulfur donor.

The product of the sulfur dioxygenase activity was shown to be sulfite, which is subsequently oxidized to sulfate by a sulfite:ferric ion oxidoreductase. Most of the sulfite:acceptor oxidoreductases that were isolated from other organisms were shown to use c-type cytochromes as electron acceptors [PMID 5142118], and such an enzyme was also isolated from Acidithiobacillus ferrooxidans (see sulfite dehydrogenase) [Nakamura95c]. However, Sugio et al isolated from Acidithiobacillus ferrooxidans an enzyme that utilizes only Fe3+ as an electron accpetor [PMID 3345075]. It is possible that this organism has two systems for the oxidation of sulfur: one that utilizes a cytochrome c, and one that utilizes Fe3+ ions.

For a discussion of an Fe3+-independent sulfur oxidation system, see sulfur oxidation I (aerobic).

For a discussion of sulfide oxidation in this strain, see sulfide oxidation III (sulfur dioxygenase).
